Glycan: (GlcN)2 (Kdo)2 (Lgro-manHep)1
KEGG glycan G06499

Properties
  Mass: 972.9
  Composition: (GlcN)2 (Kdo)2 (Lgro-manHep)1

Reactions
  ADP-L-glycero-beta-D-manno-heptose + G00651 <=> ADP + G06499 (R13003, EC 2.4.99.23)
  ADP-L-glycero-beta-D-manno-heptose + G06499 <=> ADP + G13207 (R13004, EC 2.4.99.24)

Cross-references
  CCSD
  GlyTouCan: G69973FU
  JCGGDB: JCGG-STR012514
